# chi-miR-130a-5p

Organism: Capra hircus
Source: miRTarBase
Content: experimentally tested microRNA to target interactions; genes are those of the organism named

Repressed targets with strong evidence (1):
- SMAD5 (SMAD family member 5): Luciferase reporter assay; PMID 32708395
